A glycan

## Properties
- Mass: 586.5
- Composition: (Gal)1 (GalNAc)1 (GlcNAc)1

The glycan described above: (Gal)1 (GalNAc)1 (GlcNAc)1
KEGG glycan G10024

## Cross-references
- CCSD
- GlyTouCan: G21438WG
- JCGGDB: JCGG-STR015110
